sorbate (cpd16648) in ModelSEED biochemistry

formula C6H7O2, charge -1, mass 944.0; SMILES C/C=C/C=C/C(=O)[O-]; InChIKey WSWCOQWTEOXDQX-MQQKCMAXSA-M

Synonyms: (2-butenylidene)acetic acid; (2E,4E)-hexa-2,4-dienoate; (E,E)-2,4-hexadienoate; (E,E)-2,4-hexadienoic acid; (E,E)-sorbate; 1,3-pentadiene-1-carboxylic acid; 2,4-hexadienoic acid; 2-propenylacrylic acid

MetaCyc CPD-3624; ChEBI 77869

Formed in:
- H+ [outside] + sorbate [third compartment] <=> H+ [inside] + sorbate [inside] (rxn12394)
- H+ [outside] + sorbate [outside] <=> H+ [inside] + sorbate [inside] (rxn12536)
Consumed in:
- ATP + CoA + sorbate <=> PPi + AMP + trans,trans-hex-2,4-enoyl-coa (rxn12292)
- H+ + sorbate => CO2 + (E)-1,3-pentadiene (rxn50632)